Metabolic pathway and genetic modification strategy for P3HP production
Biosynthesis of poly(3-hydroxypropionate) from glycerol using engineered Klebsiella pneumoniae strain without vitamin B12. Xinjun Feng, et al. Bioengineered. 2015 Mar-Apr;6(2):77-81. PMC4601475, F1

Metabolic pathway and genetic modification strategy for P3HP production by recombinant K. pneumoniae strain from glycerol. DhaB: glycerol dehydratase; AldH: aldehyde dehydrogenase; PrpE: propionyl-CoA synthetase; PhaC: polyhydroxyalkanoate synthetase; DhaT and YqhD: 1,3-propanediol oxidoreductases.
